Drug: Nandrolone (INN)
KEGG drug D08250
Also called: decadura (TN)

[Properties]
- Formula: C18H26O2
- Exact mass: 274.1933
- Mol weight: 274.40

[Efficacy]
- Anabolic, Androgen receptor agonist

[Targets]
- NR3C4 (AR)

[Class]
- Hormonal agent
- DG01590  Androgen receptor agonist
- DG01605  Anabolic steroid

[Classification]
- Anatomical Therapeutic Chemical (ATC) classification > A ALIMENTARY TRACT AND METABOLISM > A14 ANABOLIC AGENTS FOR SYSTEMIC USE > A14A ANABOLIC STEROIDS > A14AB Estren derivatives > A14AB01 Nandrolone
- Anatomical Therapeutic Chemical (ATC) classification > S SENSORY ORGANS > S01 OPHTHALMOLOGICALS > S01X OTHER OPHTHALMOLOGICALS > S01XA Other ophthalmologicals > S01XA11 Nandrolone
- Drug groups > Hormonal agent > DG01590  Androgen receptor agonist > DG01605  Anabolic steroid > DG00142  Nandrolone
- Target-based classification of drugs > Nuclear receptors > Estrogen like receptors > 3-Ketosteroid receptor > NR3C4 (AR)

[Comment]
- Estren derivative
- Same as: C07254
- ATC code: A14AB01 S01XA11
- Chemical structure group: DG00142

[Cross-references]
- CAS: 434-22-0
- PubChem: 96024938
- ChEBI: 7466
- PDB-CCD: 6VW[PDBj]
- LigandBox: D08250
- J-GLOBAL: J5.731B
